TOP2B (Homo sapiens): relations recorded in Comparative Toxicogenomics Database
Gene-to-gene relations here were derived automatically, often by joining two papers through a shared chemical. They need not mean that one gene acts on the other.

TOP2B changes the state of ERG; TMPRSS2.
TOP2B controls consumption of ATP [PMID 29272108].
TOP2B controls expression of KLK2 [PMID 20601956]; KLK3 [PMID 20601956]; SLC45A3 [PMID 20601956]; TMPRSS2 [PMID 20601956].
TOP2B has its expression controlled by ESR2 [PMID 20884965]; NOG [PMID 27188386].
TOP2B has its state changed by AQP7 [PMID 11972053, 32406909]; AQP9 [PMID 11972053, 19341753, 32406909]; AS3MT [PMID 28537708, 32406909]; CTSL [PMID 23968587, 32406909]; GSTO1 [PMID 16930657, 32406909]; OGA; PNP [PMID 12928150, 19248796, 32406909]; SLCO1B1 [PMID 16479312, 32406909].
TOP2B is affected by (-)-epigallocatechin 3-gallate [PMID 18851785]; 1,2-naphthoquinone [PMID 33760604]; 1,4-benzoquinone [PMID 33760604]; 1,4-naphthoquinone [PMID 33760604]; 1-chloro-2,4-dinitrobenzene; 1-nitropyrene [PMID 19041380]; 17beta-estradiol [PMID 16514628, 36581016]; 2,2',4,4'-Tetrabromodiphenyl ether [PMID 31675489]; Arsenic [PMID 21332098]; CGP 52608 [PMID 28238834]; Cryptotanshinone [PMID 28716507]; FR900359 [PMID 37730182]; Lactic Acid [PMID 30851411]; N(alpha)-methyl-L-tryptophan [PMID 31054353]; Resveratrol [PMID 23557933]; afimoxifene [PMID 16514628]; aflatoxin M1 [PMID 30928695]; all-trans-retinoic acid [PMID 15498508, 24977338]; alternariol [PMID 27422292]; androgen [PMID 20601956]; aristolochic acid A [PMID 33212167]; arsenite(3-) [PMID 32406909]; benzo[a]pyrene diol epoxide I [PMID 26238291]; bisphenol A [PMID 31601247]; caffeine [PMID 35688186].
TOP2B is affected by cannabidiol [PMID 29272108]; chlorpyrifos [PMID 26198043]; coumarin [PMID 35688186]; curcumin [PMID 21332098, 26409325]; dicrotophos [PMID 28302478]; djalonensone [PMID 27422292]; dorsomorphin [PMID 27188386]; enzyme inhibitor [PMID 23301498]; etoposide [PMID 26198043, 27422292]; fulvestrant [PMID 16514628]; genistein [PMID 20884965]; ivermectin [PMID 32959892]; lead(0) [PMID 28903495]; menadione [PMID 20044591]; methyl methanesulfonate [PMID 23649840]; methylmercury chloride [PMID 28001369]; naphthalene-1,2-diol [PMID 33760604]; paracetamol [PMID 22230336]; quercetin [PMID 21632981, 35688186]; raloxifene hydrochloride [PMID 16514628]; razoxane; ribonucleotide; tamibarotene [PMID 15498508]; valproic acid [PMID 23179753, 25979313, 26272509, 27188386, 28001369, 29154799].
TOP2B is in a complex with G3BP1; RORA.